Smallbone2013 - Yeast metabolic model with linlog rate law (BioModels BIOMD0000000471): Tetracycline biosynthesis
Organism: Saccharomyces cerevisiae S288C
1 reaction.
The model assigns no subsystems; reactions are grouped by the KEGG pathway of their KEGG reaction, so a group may be only a fragment of its pathway.

1. acetyl-Coa carboxylase (r_0108)
   acetyl-CoA + ATP + bicarbonate ⇌ ADP + malonyl-CoA + phosphate  (cell)